Kinase: EIF2AK3 (eukaryotic translation initiation factor 2 alpha kinase 3)
Organism: Homo sapiens
Source: PhosphoSitePlus kinase-substrate dataset
Notation: residue and position, then seven residues on each side, with modifiable residues in lower case

Substrates (3):
- EIF2S1 (eukaryotic translation initiation factor 2 subunit alpha): S52 MILLsELsRRRIRsI in S1 (in vivo, mouse kinase); S49 IEGMILLsELsRRRI in S1 (in vitro); S52 MILLsELsRRRIRsI in S1 (in vivo and in vitro)
- FBP1 (fructose-bisphosphatase 1): S170 AGYALYGsATMLVLA (in vivo and in vitro)
- EIF2AK3 (eukaryotic translation initiation factor 2 alpha kinase 3): T982 MPAYARHtGQVGTKL in Pkinase (in vivo)
